D-Gulose (cpd03881) in ModelSEED biochemistry

formula C6H12O6, charge 0, mass 180.0; SMILES OC[C@H]1OC(O)[C@H](O)[C@H](O)[C@H]1O; InChIKey WQZGKKKJIJFFOK-CBPJZXOFSA-N

Synonyms: D-gulo-Hexose; D-gulo-hexose; D-gulopyranose

KEGG C06465; MetaCyc D-Gulopyranose, GULOSE

Formed in:
- H2O [inside] + ATP [inside] + D-Gulose [outside] => ADP [inside] + Phosphate [inside] + H+ [inside] + D-Gulose [inside] (rxn18459, EC 3.6.3.17)
- D-Gulose [outside] <=> D-Gulose [inside] (rxn29470)
- H+ [outside] + D-Gulose [outside] <=> H+ [inside] + D-Gulose [inside] (rxn29643)